MNXR119747: reaction in the MetaNetX namespace

Reaction: 18-carboxy candicinolide + 2 an oxidized ferredoxin [iron-sulfur] cluster + H2O = 18-oxo candicinolide + 2 a reduced ferredoxin [iron-sulfur] cluster + H(+) + O2
Mass and charge balanced.
Compounds:
- 18-carboxy candicinolide (MNXM147367; metacycM:CPD-17210), C53H72NO14, charge -1, SMILES CC1/C=C/C=C/C=C/C=C/C=C/C=C/C=C/C(O)CC2OC(O)(CC(O)CC(O)CCCC(=O)CCCC(=O)CC(=O)OC1C(C)CC(C)C(O)CC(=O)C1=CC=C(N)C=C1)CC(O)C2C(=O)[O-]
- an oxidized ferredoxin [iron-sulfur] cluster (MNXM178; metacycM:Oxidized-ferredoxins), Fe2S2*8, charge 2, SMILES [*][*][Fe+3]1([*][*])[S-2][Fe+3]([*][*])([*][*])[S-2]1
- H2O (WATER; mnx:WATER), H2O, charge 0, SMILES [H]O[H]
- 18-oxo candicinolide (MNXM147694; metacycM:CPD-17209), C53H73NO13, charge 0, SMILES CC1/C=C/C=C/C=C/C=C/C=C/C=C/C=C/C(O)CC2OC(O)(CC(O)CC(O)CCCC(=O)CCCC(=O)CC(=O)OC1C(C)CC(C)C(O)CC(=O)C1=CC=C(N)C=C1)CC(O)C2C=O
- a reduced ferredoxin [iron-sulfur] cluster (MNXM169; metacycM:Reduced-ferredoxins), Fe2S2*8, charge 1, SMILES [*][*][Fe+2]1([*][*])[S-2][Fe+3]([*][*])([*][*])[S-2]1
- H(+) (MNXM1; mnx:PROTON), H, charge 1, SMILES [H+]
- O2 (MNXM735438; chebi:15379), O2, charge 0, SMILES O=O

The same reaction in each source database:
- MetaCyc RXN-15974: 18-oxo candicinolide + dioxygen + 2 a reduced ferredoxin [iron-sulfur] cluster + H+ => 18-carboxy candicinolide + H2O + 2 an oxidized ferredoxin [iron-sulfur] cluster
